Equation: 3-demethylubiquinol-8 + S-adenosyl-L-methionine = ubiquinol-8 + S-adenosyl-L-homocysteine + H(+)
Left side:
- 3-demethylubiquinol-8: CHEBI:61705; formula C48H74O4, charge 0; SMILES COc1c(O)c(O)c(C)c(C/C=C(\C)CC/C=C(\C)CC/C=C(\C)CC/C=C(\C)CC/C=C(\C)CC/C=C(\C)CC/C=C(\C)CCC=C(C)C)c1O
- S-adenosyl-L-methionine [S-adenosyl-L-methionine zwitterion]: CHEBI:59789; formula C15H23N6O5S, charge 1; SMILES C[S+](CC[C@H]([NH3+])C(=O)[O-])C[C@H]1O[C@@H](n2cnc3c(N)ncnc32)[C@H](O)[C@@H]1O
Right side:
- ubiquinol-8: CHEBI:61682; formula C49H76O4, charge 0; SMILES COc1c(O)c(C)c(C/C=C(\C)CC/C=C(\C)CC/C=C(\C)CC/C=C(\C)CC/C=C(\C)CC/C=C(\C)CC/C=C(\C)CCC=C(C)C)c(O)c1OC
- S-adenosyl-L-homocysteine [S-adenosyl-L-homocysteine zwitterion]: CHEBI:57856; formula C14H20N6O5S, charge 0; SMILES Nc1ncnc2c1ncn2[C@@H]1O[C@H](CSCC[C@H]([NH3+])C(=O)[O-])[C@@H](O)[C@H]1O
- H(+) [hydron]: CHEBI:15378; formula H, charge 1; SMILES [H+]
Reaction SMILES (left to right): COC1=C(O)C(O)=C(C)C(C/C=C(\C)CC/C=C(\C)CC/C=C(\C)CC/C=C(\C)CC/C=C(\C)CC/C=C(\C)CC/C=C(\C)CCC=C(C)C)=C1O.C[S+](CC[C@H]([NH3+])C(=O)[O-])C[C@H]1O[C@@H](N2C=NC3=C2N=CN=C3N)[C@H](O)[C@@H]1O>>COC1=C(O)C(C)=C(C/C=C(\C)CC/C=C(\C)CC/C=C(\C)CC/C=C(\C)CC/C=C(\C)CC/C=C(\C)CC/C=C(\C)CCC=C(C)C)C(O)=C1OC.NC1=NC=NC2=C1N=CN2[C@@H]1O[C@H](CSCC[C@H]([NH3+])C(=O)[O-])[C@@H](O)[C@H]1O.[H+]
Status: approved, chemically balanced.
Specific form of: a 3-demethylubiquinol + S-adenosyl-L-methionine = a ubiquinol + S-adenosyl-L-homocysteine + H(+) (RHEA:44380)

Literature: PMID:11583838, PMID:10777520

Enzyme classification: EC 2.1.1.64, 3-demethylubiquinol 3-O-methyltransferase
Gene Ontology function: GO:0061542 3-demethylubiquinol 3-O-methyltransferase activity
Cross-references: EcoCyc DHHB-METHYLTRANSFER-RXN; MetaCyc DHHB-METHYLTRANSFER-RXN
Rhea entry RHEA:28679.
